Reaction: 1,7-dihydroxy-6,8-dimethoxy-2-methylanthraquinone (MNXM32402) = robustaquinone C (MNXM81040)
Not balanced or not checked.
Compounds:
- 1,7-dihydroxy-6,8-dimethoxy-2-methylanthraquinone (MNXM32402; metacycM:CPD-9629), C17H14O6, charge 0, SMILES COC1=CC2=C(C(=O)C3=C(C=CC(C)=C3O)C2=O)C(OC)=C1O
- robustaquinone C (MNXM81040; metacycM:CPD-9617), C16H12O6, charge 0, SMILES COC1=CC2=C(C(=O)C3=C(C=CC=C3O)C2=O)C(OC)=C1O

The same reaction in each source database:
- ModelSEED: 1,7-dihydroxy-6,8-dimethoxy-2-methylanthraquinone = 2,8-dihydroxy-1,3-dimethoxyanthraquinone

Names: RXN-9123.c

Source identifiers: ModelSEED rxn28441
MetaNetX MNXR178305
